Organism: Homo sapiens

Regulation collected from pathway and interaction resources:
1. FOXP3 (Forkhead box protein P3) regulates transcription of [this gene product] [HTRIdb; PMID 20554955]

Intercellular roles and location: cell surface, extracellular, intracellular, plasma membrane, plasma membrane transmembrane, secreted, transmembrane, transmembrane predicted

Target: CRB2
Identifier: Q5IJ48
Protein name: Protein crumbs homolog 2